Pathway: fatty acid biosynthesis
Organism: Solibacter usitatus (strain Ellin6076)

Class: Lipid metabolism

Member: Beta-ketoacyl-[acyl-carrier-protein] synthase III, gene fabH (Acid_7048), UniProt Q01QV9, EC 2.3.1.180
  malonyl-[ACP] + acetyl-CoA + H(+) = 3-oxobutanoyl-[ACP] + CO2 + CoA [RHEA:12080]
  Location: Cytoplasm
  Evidence for the pathway: by sequence model
